TTL (Homo sapiens): relations recorded in Comparative Toxicogenomics Database
Gene-to-gene relations here were derived automatically, often by joining two papers through a shared chemical. They need not mean that one gene acts on the other.

TTL has its state changed by ABCB1 [PMID 25728017, 28903495]; ALAD [PMID 16341691, 19515364, 20510440, 28903495, 30025905, 30081045]; ALDH2 [PMID 28212632, 28903495]; BACH1 [PMID 28903495, 36096218]; GCLM [PMID 25728017, 28903495]; GSTT1 [PMID 25728017, 28903495]; HECTD4 [PMID 28212632, 28903495]; MT2A [PMID 22005883, 28903495]; MYL2 [PMID 28212632, 28903495]; SLC11A2 [PMID 25483413, 28903495]; SLC4A7 [PMID 17687451, 28903495]; STIM1 [PMID 24953315, 28903495]; TRPC1 [PMID 24953315, 28903495]; VDR [PMID 19515364, 20692022, 23433214, 28903495].
TTL is affected by 17beta-estradiol [PMID 22574217]; 2-palmitoylglycerol [PMID 37199045]; N(alpha)-methyl-L-tryptophan [PMID 31054353]; PhIP [PMID 20816883]; all-trans-retinoic acid [PMID 33167477]; benzo[a]pyrene [PMID 27901495, 30157460, 32234424]; bisphenol A [PMID 30903817]; bortezomib [PMID 20977926]; cobalt dichloride [PMID 19320972]; copper(II) sulfate [PMID 19549813]; diazinon [PMID 22964155]; doxorubicin [PMID 29803840]; lead(0) [PMID 28903495]; paracetamol [PMID 21420995, 22230336, 29067470]; perfluorohexanesulfonic acid [PMID 25812627]; perfluorononanoic acid [PMID 25812627]; perfluorooctanoic acid [PMID 25812627]; valproic acid [PMID 23179753].